ZNF623 (Homo sapiens): relations recorded in Comparative Toxicogenomics Database

ZNF623 is affected by (-)-epigallocatechin 3-gallate [PMID 22079256]; Resveratrol [PMID 23557933]; T-2 toxin [PMID 34581912]; aflatoxin B1 [PMID 27153756]; all-trans-retinoic acid [PMID 33167477]; avobenzone [PMID 31016361]; caffeine [PMID 35688186]; copper(II) sulfate [PMID 19549813]; coumestrol [PMID 19167446]; doxorubicin [PMID 29803840]; formaldehyde [PMID 20655997]; iron dichloride [PMID 35984750]; methylmercury chloride [PMID 28001369]; potassium chromate [PMID 22079256]; silicon dioxide [PMID 25351596]; sodium arsenite [PMID 22714537]; sunitinib [PMID 31533062]; valproic acid [PMID 28001369].